RHEA:45912: 2,4-dienoyl-CoA reductase [(3E)-enoyl-CoA-producing]

Enzyme classification: EC 1.3.1.124, 2,4-dienoyl-CoA reductase [(3E)-enoyl-CoA-producing]
Equation: a (2E,4E)-dienoyl-CoA + NADPH + H(+) = a 4,5-saturated-(3E)-enoyl-CoA + NADP(+)
Left side:
- a (2E,4E)-dienoyl-CoA [trans,trans-2,4-dienoyl-CoA(4−)]: CHEBI:85101; formula C26H35N7O17P3SR, charge -4; SMILES */C=C/C=C/C(=O)SCCNC(=O)CCNC(=O)[C@H](O)C(C)(C)COP(=O)([O-])OP(=O)([O-])OC[C@H]1O[C@@H](n2cnc3c(N)ncnc32)[C@H](O)[C@@H]1OP(=O)([O-])[O-]
- NADPH [NADPH(4−)]: CHEBI:57783; formula C21H26N7O17P3, charge -4; SMILES NC(=O)C1=CN([C@@H]2O[C@H](COP(=O)([O-])OP(=O)([O-])OC[C@H]3O[C@@H](n4cnc5c(N)ncnc54)[C@H](OP(=O)([O-])[O-])[C@@H]3O)[C@@H](O)[C@H]2O)C=CC1
- H(+) [hydron]: CHEBI:15378; formula H, charge 1; SMILES [H+]
Right side:
- a 4,5-saturated-(3E)-enoyl-CoA [4-saturated-trans-3-enoyl-CoA(4−)]: CHEBI:85493; formula C26H37N7O17P3SR, charge -4; SMILES *C/C=C/CC(=O)SCCNC(=O)CCNC(=O)[C@H](O)C(C)(C)COP(=O)([O-])OP(=O)([O-])OC[C@H]1O[C@@H](n2cnc3c(N)ncnc32)[C@H](O)[C@@H]1OP(=O)([O-])[O-]
- NADP(+) [NADP(3−)]: CHEBI:58349; formula C21H25N7O17P3, charge -3; SMILES NC(=O)c1ccc[n+]([C@@H]2O[C@H](COP(=O)([O-])OP(=O)([O-])OC[C@H]3O[C@@H](n4cnc5c(N)ncnc54)[C@H](OP(=O)([O-])[O-])[C@@H]3O)[C@@H](O)[C@H]2O)c1
Reaction SMILES (left to right): */C=C/C=C/C(=O)SCCNC(=O)CCNC(=O)[C@H](O)C(C)(C)COP(=O)([O-])OP(=O)([O-])OC[C@H]1O[C@@H](N2C=NC3=C2N=CN=C3N)[C@H](O)[C@@H]1OP(=O)([O-])[O-].NC(=O)C1=CN([C@@H]2O[C@H](COP(=O)([O-])OP(=O)([O-])OC[C@H]3O[C@@H](N4C=NC5=C4N=CN=C5N)[C@H](OP(=O)([O-])[O-])[C@@H]3O)[C@@H](O)[C@H]2O)C=CC1.[H+]>>*C/C=C/CC(=O)SCCNC(=O)CCNC(=O)[C@H](O)C(C)(C)COP(=O)([O-])OP(=O)([O-])OC[C@H]1O[C@@H](N2C=NC3=C2N=CN=C3N)[C@H](O)[C@@H]1OP(=O)([O-])[O-].NC(=O)C1=CC=C[N+]([C@@H]2O[C@H](COP(=O)([O-])OP(=O)([O-])OC[C@H]3O[C@@H](N4C=NC5=C4N=CN=C5N)[C@H](OP(=O)([O-])[O-])[C@@H]3O)[C@@H](O)[C@H]2O)=C1
Status: approved, chemically balanced.
Cross-references: Reactome R-HSA-6786720.3; MetaCyc RXN-7911; KEGG R12629
General form of 8 reaction(s):
- (2E,4E)-hexadienoyl-CoA + NADPH + H(+) = (3E)-hexenoyl-CoA + NADP(+) (RHEA:44912)
- (2E,4E)-decadienoyl-CoA + NADPH + H(+) = (3E)-decenoyl-CoA + NADP(+) (RHEA:44916)
- (2E,4E)-tetradecadienoyl-CoA + NADPH + H(+) = (3E)-tetradecenoyl-CoA + NADP(+) (RHEA:47472)
- (2E,4E,8Z)-tetradecatrienoyl-CoA + NADPH + H(+) = (3E,8Z)-tetradecadienoyl-CoA + NADP(+) (RHEA:84567)
- (2E,4E,8Z,11Z)-tetradecatetraenoyl-CoA + NADPH + H(+) = (3E,8Z,11Z)-tetradecatrienoyl-CoA + NADP(+) (RHEA:84575)
- (2E,4E)-octadienoyl-CoA + NADPH + H(+) = (3E)-octenoyl-CoA + NADP(+) (RHEA:84583)
- (2E,4E,8Z,11Z,14Z,17Z)-eicosahexaenoyl-CoA + NADPH + H(+) = (3E,8Z,11Z,14Z,17Z)-eicosapentaenoyl-CoA + NADP(+) (RHEA:84759)
- (2E,4E,8Z,11Z,14Z)-eicosapentaenoyl-CoA + NADPH + H(+) = (3E,8Z,11Z,14Z)-eicosatetraenoyl-CoA + NADP(+) (RHEA:84863)

Enzymes curated in Swiss-Prot (12 proteins, 8 organisms):
- Homo sapiens (Human): DECR1, 2,4-dienoyl-CoA reductase [(3E)-enoyl-CoA-producing], mitochondrial (Q16698; physiological direction left-to-right; experimental; PMID:15531764, PMID:26474213); DECR2, Peroxisomal 2,4-dienoyl-CoA reductase [(3E)-enoyl-CoA-producing] (Q9NUI1; experimental; PMID:11514237, PMID:22745130)
- Mus musculus (Mouse): Decr1, 2,4-dienoyl-CoA reductase [(3E)-enoyl-CoA-producing], mitochondrial (Q9CQ62; by similarity); Decr2, Peroxisomal 2,4-dienoyl-CoA reductase [(3E)-enoyl-CoA-producing] (Q9WV68; experimental; PMID:10464321)
- Rattus norvegicus (Rat): Decr1, 2,4-dienoyl-CoA reductase [(3E)-enoyl-CoA-producing], mitochondrial (Q64591; by similarity); Decr2, Peroxisomal 2,4-dienoyl-CoA reductase [(3E)-enoyl-CoA-producing] (Q9Z2M4; experimental; PMID:10333503, PMID:11514237)
- Saccharomyces cerevisiae (strain ATCC 204508 / S288c) (Baker's yeast): SPS19, Peroxisomal 2,4-dienoyl-CoA reductase SPS19 [(3E)-enoyl-CoA-producing] (P32573; experimental; PMID:9268358)
- Arabidopsis thaliana (Mouse-ear cress): At3g12800, Peroxisomal 2,4-dienoyl-CoA reductase [(3E)-enoyl-CoA-producing] (Q9LTV6; curator inference)
- Caenorhabditis elegans: decr-1.3, Probable 2,4-dienoyl-CoA reductase 3 [(3E)-enoyl-CoA-producing] (Q22230; by similarity); decr-1.2, Probable 2,4-dienoyl-CoA reductase decr-1.2 [(3E)-enoyl-CoA-producing] (Q23116; by similarity)
- Danio rerio (Zebrafish) (Brachydanio rerio): decr2, Peroxisomal 2,4-dienoyl-CoA reductase [(3E)-enoyl-CoA-producing] (Q6NV34; by similarity)
- Pongo abelii (Sumatran orangutan) (Pongo pygmaeus abelii): DECR2, Peroxisomal 2,4-dienoyl-CoA reductase [(3E)-enoyl-CoA-producing] (Q5RBV3; by similarity)

Literature: PMID:9268358, PMID:729581, PMID:11514237, PMID:6749495, PMID:15531764, PMID:10464321
